biosintesis folato in Piscirickettsia salmonis
Subsystem of Fuentealb2016 - Genome-scale metabolic reconstruction (iPF215) of Piscirickettsia salmonis LF-89 (BioModels MODEL1610250000), a genome-scale metabolic model of Piscirickettsia salmonis. It holds 6 reactions and 6 genes.

reaction | equation | compartment | EC | gene rule | PMID
rxn00299_c0: GTP 7,8-8,9-dihydrolase | H2O (cpd00001_c0_c) + GTP -> H+ (cpd00067_c0_c) + Formate + 7,8-Dihydroneopterin 3'-triphosphate | cytoplasm | 3.5.4.16 | 0000000.0.peg.918 | -
rxn06377_c0: glycine:lipoylprotein oxidoreductase (decarboxylating and | H+ (cpd00067_c0_c) + Glycine + Lipoylprotein -> S-Aminomethyldihydrolipoylprotein + CO2 (cpd00011_c0_c) | cytoplasm | 1.4.4.2 | 0000000.0.peg.686 and 0000000.0.peg.687 | -
rxn00691_c0: 10-Formyltetrahydrofolate amidohydrolase | H2O (cpd00001_c0_c) + 10-Formyltetrahydrofolate -> H+ (cpd00067_c0_c) + Formate + Tetrahydrofolate | cytoplasm | 3.5.1.10 | 0000000.0.peg.1219 | -
rxn00302_c0: GTP 7,8-8,9-dihydrolase | H2O (cpd00001_c0_c) + GTP -> Formamidopyrimidine nucleoside triphosphate | cytoplasm | 3.5.4.16 | 0000000.0.peg.918 | -
rxn03841_c0: 4-amino-4-deoxychorismate pyruvate-lyase | ADC -> H+ (cpd00067_c0_c) + ABEE + Pyruvate | cytoplasm | 4.1.3.38 | 0000000.0.peg.353 | -
rxn01603_c0: 7,8-dihydropteroate:L-glutamate ligase (ADP-forming) | Dihydropteroate + L-Glutamate (cpd00023_c0_c) + ATP -> H+ (cpd00067_c0_c) + ADP (cpd00008_c0_c) + Dihydrofolate + Phosphate (cpd00009_c0_c) | cytoplasm | 6.3.2.12, 6.3.2.17 | 0000000.0.peg.433 | -

Genes: 0000000.0.peg.918, 0000000.0.peg.1219, 0000000.0.peg.353, 0000000.0.peg.686, 0000000.0.peg.687, 0000000.0.peg.433